all-trans-octaprenyl-diphosphate:4-hydroxybenzoate 3-octaprenyltransferase
KEGG reaction R05615

Equation
all-trans-Octaprenyl diphosphate + 4-Hydroxybenzoate <=> 3-Octaprenyl-4-hydroxybenzoate + Diphosphate

Compounds
Diphosphate (C00013, H4P2O7)
4-Hydroxybenzoate (C00156, C7H6O3)
all-trans-Octaprenyl diphosphate (C04146, C40H68O7P2)
3-Octaprenyl-4-hydroxybenzoate (C05809, C47H70O3)

Substrate-product pairs
4-Hydroxybenzoate / 3-Octaprenyl-4-hydroxybenzoate (RC00209)
all-trans-Octaprenyl diphosphate / 3-Octaprenyl-4-hydroxybenzoate (RC02895)

Enzymes
4-hydroxybenzoate polyprenyltransferase (EC 2.5.1.39)

Orthologs
4-hydroxybenzoate polyprenyltransferase (ubiA, K03179): E. coli ubiA

Comment
UbiA

Cross-references
RHEA: 27785
